MNXR203930: reaction in the MetaNetX namespace

Reaction: NADH + 3-decaprenyl-4-hydroxybenzoate + H(+) + O2 = 3,4-dihydroxy-5-(all-trans-decaprenyl)benzoate + NAD(+) + H2O
Mass and charge balanced.
Compounds:
- NADH (MNXM10; chebi:57945), C21H27N7O14P2, charge -2, SMILES NC(=O)C1=CN([C@@H]2O[C@H](COP(=O)([O-])OP(=O)([O-])OC[C@H]3O[C@@H](N4C=NC5=C4N=CN=C5N)[C@H](O)[C@@H]3O)[C@@H](O)[C@H]2O)C=CC1
- 3-decaprenyl-4-hydroxybenzoate (MNXM1555830; hmdb:HMDB0304119), C57H85O3, charge -1, SMILES CC(C)=CCCC(C)=CCCC(C)=CCCC(C)=CCCC(C)=CCCC(C)=CCCC(C)=CCCC(C)=CCCC(C)=CCCC(C)=CCC1=CC(C(=O)[O-])=CC=C1O
- H(+) (MNXM1; mnx:PROTON), H, charge 1, SMILES [H+]
- O2 (MNXM735438; chebi:15379), O2, charge 0, SMILES O=O
- 3,4-dihydroxy-5-(all-trans-decaprenyl)benzoate (MNXM737269; chebi:62793), C57H85O4, charge -1, SMILES CC(C)=CCC/C(C)=C/CC/C(C)=C/CC/C(C)=C/CC/C(C)=C/CC/C(C)=C/CC/C(C)=C/CC/C(C)=C/CC/C(C)=C/CC/C(C)=C/CC1=CC(C(=O)[O-])=CC(O)=C1O
- NAD(+) (MNXM8; chebi:57540), C21H26N7O14P2, charge -1, SMILES NC(=O)C1=CC=C[N+]([C@@H]2O[C@H](COP(=O)([O-])OP(=O)([O-])OC[C@H]3O[C@@H](N4C=NC5=C4N=CN=C5N)[C@H](O)[C@@H]3O)[C@@H](O)[C@H]2O)=C1
- H2O (WATER; mnx:WATER), H2O, charge 0, SMILES [H]O[H]

The same reaction in each source database:
- VMH 3DPHBH1: O2 + h + Nicotinamide adenine dinucleotide - reduced + 3-Decaprenyl-4-hydroxybenzoate => Water + Nicotinamide adenine dinucleotide + 3-Decaprenyl-4,5-dihdydroxybenzoate
